heparan sulfate glucosamine 3-O-sulfotransferase (EC 2.8.2.30): catalytic mechanism

3-O-sulfotransferase (3-OST) is one of the enzymes involved in the biosynthesis of heparan sulfate by catalyzing the transfer of a sulfate group from 3'-phosphoadenosine-5'-phosphosulfate to glucosamine units of heparan sulfate. Heparan sulfates are polysaccharides with variable patterns of sulfation and acetylation that serve as entry receptors for herpes simplex virus type 1 (HSV-1). Therefore, this enzyme might be a target for drugs since its inhibition may lead to the blockage of HSV-1 viral infections.
Reference protein: Heparan sulfate glucosamine 3-O-sulfotransferase 3A1, HS3ST3A1 (Q9Y663) of Homo sapiens (Human)
Reaction: 3'-phosphonato-5'-adenylyl sulfate(4-) (CHEBI:58339) + heparan sulfate alpha-D-glucosaminide polyanion (CHEBI:58388) => heparan sulfate alpha-D-glucosaminide 3-sulfate polyanion (CHEBI:70975) + adenosine 3',5'-bismonophosphate(4-) (CHEBI:58343) + hydron (CHEBI:15378)

Catalytic residues:
- Asp189 (Asp189 in PDB 1t8u chain A, CATH 3.40.50.300): electrostatic stabiliser, hydrogen bond acceptor
- His186 (His186 in PDB 1t8u chain A, CATH 3.40.50.300): electrostatic stabiliser, hydrogen bond donor
- Glu184 (Glu184 in PDB 1t8u chain A, CATH 3.40.50.300): hydrogen bond acceptor, hydrogen bond donor, proton acceptor
- Lys215 (Lys215 in PDB 1t8u chain A, CATH 3.40.50.300): electrostatic stabiliser, hydrogen bond acceptor
- Lys162 (Lys162 in PDB 1t8u chain A, CATH 3.40.50.300): electrostatic stabiliser, proton donor
- Lys368 (Lys368 in PDB 1t8u chain A, CATH 3.40.50.300): electrostatic stabiliser, hydrogen bond donor

Mechanism proposal 1 (rating 3 of 3): The reaction mechanism of heparan sulfate glucosamine 3-O-sulfotransferase occurs through a single SN2 reaction step. Active site configurations with a positively charged His186 and negatively charged Asp189 and Glu184 are the most energetically favourable, according to computational experiments. Glu184 is neutral due to proton transfer from Lys215. Glu184 side chain carbonyl oxygen deprotonates 3-OH, resulting in a nucleophilic attack of the 3-O group towards the sulfate group of 3' phosphoadenosine 5'-phosphosulfate. A proton from Glu184 is transferred back to Lys215, to accommodate for the transfer of the proton from O3.
Step 1. The Glu184 side chain carbonyl oxygen deprotonates 3-OH, resulting in a nucleophilic attack of 3-O towardsthe sulfate group of 3' phosphoadenosine 5'-phosphosulfate. Regeneration of the protonation states of Glu184 and Lys162 occurs probably with the solvation of the active site after the substrate has left.
Chemical components: overall reactant used, proton transfer, overall product formed, bimolecular nucleophilic substitution
References: The Protein Data Bank. (PMID:10592235); Structural analysis of the sulfotransferase (3-o-sulfotransferase isoform 3) involved in the biosynthesis of an entry receptor for herpes simplex virus 1. (PMID:15304505)
